Reaction: sulfite + L-cysteine = S-sulfo-L-cysteine
Not balanced or not checked.
Compounds:
- sulfite (MNXM726339; chebi:17359), O3S, charge -2, SMILES O=S([O-])[O-]
- L-cysteine (MNXM738068; chebi:35235), C3H7NO2S, charge 0, SMILES [NH3+][C@@H](CS)C(=O)[O-]
- S-sulfo-L-cysteine (MNXM732924; chebi:62225), C3H6NO5S2, charge -1, SMILES [NH3+][C@@H](CSS(=O)(=O)[O-])C(=O)[O-]

The same reaction in each source database:
- BiGG: S-Sulfo-L-cysteine = L-Cysteine + H+ + Sulfite
- VMH: h + Sulfite + L-cysteine => S-Sulfo-L-cysteine

Names: Formation of sulfocysteine

Source identifiers: BiGG SFCYSc, VMH SFCYSc
MetaNetX MNXR104355
